Organism: Iris hollandica (Dutch iris) (Iris tingitana x Iris xiphium)

Member: Cyanidin 3-O-rutinoside 5-O-glucosyltransferase, gene 5GT, UniProt Q767C8, EC 2.4.1.116
  cyanidin 3-O-rutinoside + UDP-alpha-D-glucose = cyanidin 3-O-rutinoside 5-O-beta-D-glucoside + UDP + H(+) [RHEA:12144]
  Function: Catalyzes the transfer of the glucosyl moiety from UDP-glucose to the 5-hydroxyl group of anthocyanin. Anthocyanins are ubiquitous colored pigments that are responsible for variations in petal color. Also acts on the 3-O-rutinosides of pelargonidin, delphinidin and malvidin, but not the corresponding glucosides or 6-acylglucosides. Does not catalyze the glucosylation of the 5-hydroxy group of cyanidin 3-glucoside.

Pathway: anthocyanin biosynthesis (pigment biosynthesis) in Iris hollandica (Dutch iris) (Iris tingitana x Iris xiphium).
